Stachyose (cpd01133) in ModelSEED biochemistry

formula C24H42O21, charge 0, mass 666.0; SMILES OC[C@H]1O[C@H](OC[C@H]2O[C@H](OC[C@H]3O[C@H](O[C@]4(CO)O[C@H](CO)[C@@H](O)[C@@H]4O)[C@H](O)[C@@H](O)[C@@H]3O)[C@H](O)[C@@H](O)[C@H]2O)[C@H](O)[C@@H](O)[C@H]1O; InChIKey UQZIYBXSHAGNOE-XNSRJBNMSA-N

Synonyms: (2R,3R,4S,5S,6R)-2-[[(2R,3S,4S,5R,6R)-6-[(2R,3R,4S,5R,6R)-6-[(2S,3S,4R,5S)-3,4-dihydroxy-2,5-bis(hydroxymethyl)oxolan-2-yl]oxy-4,5-dihydroxy-2-(hydroxymethyl)oxan-3-yl]oxy-3,4,5-trihydroxy-oxan-2-yl]methoxy]-6-(hydroxymethyl)oxane-3,4,5-triol; O-alpha-D-galactopyranosyl-(1->6)o-alpha-D-galactopyranosyl-(1->6)O-alpha-D-galactopyranosyl-beta-D-fructofuranoside; alpha-D-Galp-(1->6)-alpha-D-Galp-(1->6)-alpha-D-Glcp-(1->2)-beta-D-Fruf; alpha-D-Galp-(1->6)-alpha-D-Galp-(1->6)-alpha-D-Glcp-(1<->2)-beta-D-Fruf; beta-D-fructofuranosyl alpha-D-galactopyranosyl-(1->6)-alpha-D-galactopyranosyl-(1->6)-alpha-D-glucopyranoside

KEGG C01613, G00278; MetaCyc CPD-170; ChEBI 17164; BiGG stys

Formed in:
- Melitose + Galactinol <=> L-Inositol + Stachyose (rxn02451, EC 2.4.1.67)
- H+ [outside] + Stachyose [outside] <=> H+ [inside] + Stachyose [inside] (rxn05693)
- H2O [inside] + ATP [inside] + Stachyose [outside] => ADP [inside] + Phosphate [inside] + H+ [inside] + Stachyose [inside] (rxn18552, EC 3.6.3.18)
- Melitose + D-galactosylononitol <=> Stachyose + 4-O-Methyl-myo-inositol (rxn24748, EC 2.4.1.-)
- 2 Verbascose <=> Stachyose + Ajugose (rxn24751, EC 2.4.1.-)
- 2 Melitose <=> Sucrose + Stachyose (rxn24753, EC 2.4.1.-)
- Stachyose [outside] <=> Stachyose [inside] (rxn28578)
Consumed in:
- H2O + Stachyose <=> Galactose + Melitose (rxn02596, EC 3.2.1.22)
- H2O + Stachyose => D-Fructose + Manninotriose (rxn02597, EC 3.2.1.26)
- H2O + Stachyose <=> Melitose + beta D-Galactose (rxn15417, EC 3.2.1.22)
- H2O + Stachyose <=> Melitose + alpha-D-Galactose (rxn15418, EC 3.2.1.22)
- Galactinol + Stachyose <=> L-Inositol + Verbascose (rxn24750, EC 2.4.1.-)
- 2 Stachyose <=> Melitose + Verbascose (rxn24752, EC 2.4.1.-)
- H2O + Stachyose => Manninotriose + beta-D-Fructose (rxn34782)